Tandem of pore domain in a weak inwardly rectifying K+ channels (TWIK)

Organism: Homo sapiens
Source: Reactome R-HSA-1299308

TWIK channels exhibit very low current and comprise of TWIK1, TWIK2 and KCNK7 members. TWIK current may be low due to rapid recycling of the channels from the plasma membrane.
References, PMID: 19959478

Part of: Tandem pore domain potassium channels

Steps:

Reaction 1: Activation of tandem pore domain in a weak inwardly rectifying K+ channels
Inputs: K+ [cytosol]
Outputs: K+ [extracellular region]
Enzyme or catalyst: TWIK channels [plasma membrane], potassium channel activity
Activation of TWIK channels results in low outward K+ currents.
Where:
  TWIK channels = any of KCNK7 dimer, TWIK1 dimers, TWIK2 dimers
  KCNK7 dimer = complex of 2 KCNK7
  TWIK1 dimers = complex of 2 KCNK1
  TWIK2 dimers = complex of 2 KCNK6
References, PMID: 19959478

Members (3): KCNK1, KCNK6, KCNK7